Reaction: H+ + NADPH + O2 + Leukotriene B4 <-> H2O + NADP+ + 20-OH-Leukotriene B4 (SABIO-RK)

Homo sapiens: leukotriene-B4 20-monooxygenase (EC 1.14.14.94).
  - O2 + NADPH + Leukotriene B4 + H+ => H2O + NADP+ + 20-OH-Leukotriene B4; rate law Michaelis-Menten; recombinant; pH 8, 37 °C; Vmax 9.833e-08 mol s^-1 g^-1, concentration(NADPH) 0.0001 M, concentration(Leukotriene B4) 3e-07 to 8e-06 M, Km(Leukotriene B4) 4e-06 ± 8e-07 M, concentration(unknown compound) 0.2 mg/ml
  - O2 + H+ + Leukotriene B4 + NADPH => H2O + NADP+ + 20-OH-Leukotriene B4; rate law Michaelis-Menten; recombinant; pH 8, 37 °C; Km(Leukotriene B4) 0.000105 ± 1.3e-05 M, concentration(Leukotriene B4) 1.4e-06 to 8e-05 M, Vmax 1.2e-07 mol s^-1 g^-1, concentration(NADPH) 0.0001 M, concentration(unknown compound) 0.2 mg/ml
Homo sapiens: leukotriene-B4 20-monooxygenase (EC 1.14.14.94), CYP4F3 (Q08477). Source: Identifcation and functional characterization of leukotriene B4 20- hydroxylase of human polymorphonuclear leukocytes (PMID 2986111).
  - H+ + Leukotriene B4 + NADPH + O2 => H2O + NADP+ + 20-OH-Leukotriene B4; tissue polymorphonuclear leukocyte; pH 7.5, 37 °C; concentration(NADPH) 5e-08 to 0.0001 M, concentration(Leukotriene B4) 1.5e-06 to 0.0001 M, Vmax 8e-10 ± 1.833e-10 mol s^-1 g^-1, Km(Leukotriene B4) 2.2e-07 ± 8e-08 M, Km(NADPH) 1.01e-06 ± 5.9e-07 M
  - H+ + Leukotriene B4 + NADPH + O2 => NADP+ + H2O + 20-OH-Leukotriene B4; tissue polymorphonuclear leukocyte; pH 7.5, 37 °C; Km(Leukotriene B4) 2.2e-07 ± 8e-08 M, concentration(NADPH) 0.0001 M, concentration(Leukotriene B4) 5e-08 to 5e-06 M, Vmax 9.117e-10 mol s^-1 g^-1
Homo sapiens: leukotriene-B4 20-monooxygenase (EC 1.14.14.94), CYP4F3 (Q08477). Source: Characterization of human neutrophil leukotriene B4 omega-hydroxylase as a system involving a unique cytochrome P-450 and NADPH-cytochrome P-450 reductase (PMID 3127205).
  - Leukotriene B4 + H+ + O2 + NADPH => NADP+ + H2O + 20-OH-Leukotriene B4; tissue neutrophil; rate law Michaelis-Menten; pH 7.4, 37 °C; Km(NADPH) 8e-07 M, concentration(unknown compound) 0.05 mg/ml, concentration(Leukotriene B4) 1e-06 M, concentration(NADPH) 3.03e-07 to 1e-05 M
  - NADPH + Leukotriene B4 + H+ + O2 => H2O + NADP+ + 20-OH-Leukotriene B4; tissue neutrophil; rate law Michaelis-Menten; pH 7.4, 37 °C; concentration(NADPH) 0.001 M, concentration(Leukotriene B4) 1.1e-07 to 2e-06 M, Vmax 7e-09 mol s^-1 g^-1, concentration(unknown compound) 0.05 mg/ml, Km(Leukotriene B4) 3e-07 M
  - O2 + H+ + Leukotriene B4 + NADPH => 20-OH-Leukotriene B4 + H2O + NADP+; tissue neutrophil
Homo sapiens: leukotriene-B4 20-monooxygenase (EC 1.14.14.94), CYP4F3 (Q08477). Source: A novel form of cytochrome P-450 family 4 in human polymorphonuclear leukocytes. cDNA cloning and expression of leukotriene B4 omega-hydroxylase (PMID 8486631).
  - O2 + NADPH + Leukotriene B4 + H+ => NADP+ + H2O + 20-OH-Leukotriene B4; tissue polymorphonuclear leukocyte; recombinant; pH 7.5, 37 °C; concentration(Leukotriene B4) 0 to 1.5e-06 M, Km(Leukotriene B4) 7.1e-07 M, kcat 0.013 to 0.02333 mol s^-1 mol^-1, concentration(unknown compound) 1 to 2.5 mg/ml, concentration(NADPH) 0.001 M
Rattus norvegicus: leukotriene-B4 20-monooxygenase (EC 1.14.14.94), Cyp4f3 (Q3MID2). Source: Biochemical Characterization of Hepatic Microsomal Leukotriene B4 Hydroxylases (PMID 3027095).
  - NADPH + Leukotriene B4 + O2 + H+ => H2O + NADP+ + 20-OH-Leukotriene B4; tissue liver; pH 7.5, 37 °C; Vmax 2.003e-08 mol s^-1 g^-1, Km(Leukotriene B4) 4.028e-05 M, concentration(NADPH) 0.001 M